Reaction: H2O + S-Glycolylglutathione <-> Reduced glutathione + Glycolylate (SABIO-RK)
MetaNetX Reaction: MNXR129724

Homo sapiens: hydroxyacylglutathione hydrolase (EC 3.1.2.6), HAGH (Q16775). Source: Purification and characterisation of glyoxalase II from human red blood cells (PMID 8504817).
  - S-Glycolylglutathione + H2O => Glycolylate + Reduced glutathione; tissue erythrocyte; rate law Michaelis-Menten; pH 7.4, 37 °C; concentration(unknown compound) 6e-06 mg/ml, kcat/Km(S-Glycolylglutathione) 7.3e+06 ± 9e+05 M^-1 s^-1, Km(S-Glycolylglutathione) 0.000237 ± 2.6e-05 M, kcat 1736 ± 94 s^-1, concentration(S-Glycolylglutathione) 1e-05 to 0.0005 M